CCDC85B (coiled-coil domain containing 85B)
Signalling relations curated in SPIKE. Organism: Homo sapiens.

Interacts with: AQP1 (Y2H) [PMID 16189514]; KIAA0408 (Y2H) [PMID 16189514]; ZBTB5 (Y2H) [PMID 16189514]; ZNF417 (Y2H) [PMID 16189514]; THAP7 (Y2H) [PMID 16189514]; PSMC6 (Y2H) [PMID 16189514]; PSMC1 (Y2H) [PMID 16189514]; MBIP (Y2H) [PMID 16189514]; PSMA1 (Y2H) [PMID 16189514]; EXOC8 (Y2H) [PMID 16189514]; SCNM1 (Y2H) [PMID 16189514]; DEUP1 (Y2H) [PMID 16189514]; HNRNPC (Y2H) [PMID 16189514]; CCDC112 (Y2H) [PMID 16189514]; PRPF3 (Y2H) [PMID 16189514]; MOB1A (Y2H) [PMID 16189514]; C16orf82 (Y2H) [PMID 16189514]; DOK5 (Y2H) [PMID 16189514]; MCM10 (Y2H) [PMID 16189514]; PIDD1 (Y2H) [PMID 16189514]; KRT6A (Y2H) [PMID 16189514]; KRT18 (Y2H) [PMID 16189514]; KRT17 (Y2H) [PMID 16189514]; MEAF6 (Y2H) [PMID 16189514]; COPS4 (Y2H) [PMID 16189514]
Interacts with: EIF3H (Y2H) [PMID 16189514]; LDOC1 (Y2H) [PMID 16189514]; GFI1B (Y2H) [PMID 16713569, 17145710]; GPANK1 (Y2H) [PMID 16189514]; NRIP1 (Y2H) [PMID 16189514]; TCHP (Y2H) [PMID 16189514]; ZNF205 (Y2H) [PMID 16189514]; FBF1 (Y2H) [PMID 16189514]; ZNF165 (Y2H) [PMID 16189514]; ZBTB16 (Y2H) [PMID 16189514]; FAM124B (Y2H) [PMID 16189514]; NUP54 (Y2H) [PMID 16189514]; ZFP36 (Y2H) [PMID 16189514]; LNX1 (Y2H) [PMID 16189514]; CEP70 (Y2H) [PMID 16189514]; UTP14A (Y2H) [PMID 16189514]; NEK6 (Y2H) [PMID 16189514]; APEX2 (Y2H) [PMID 16189514]; C21orf91 (Y2H) [PMID 16189514]; ZNF764 (Y2H) [PMID 16189514]; HMG20B (Y2H) [PMID 16189514]; MCRS1 (Y2H) [PMID 16189514]; RIBC2 (Y2H) [PMID 16189514]; ZNF821 (Y2H) [PMID 16189514]; ZNF638 (Y2H) [PMID 16189514]
Interacts with: EXOC7 (Y2H) [PMID 16189514]; RALYL (Y2H) [PMID 16189514]; PKN1 (Y2H) [PMID 16189514]; TCEANC (Y2H) [PMID 16189514]; SPATA46 (Y2H) [PMID 16189514]; SF3A3 (Y2H) [PMID 16189514]; FCHSD2 (Y2H) [PMID 16189514]; POLR2L (Y2H) [PMID 16189514]; CCDC120 (Y2H) [PMID 16189514]; EZH2 (Y2H) [PMID 16189514]; CARD9 (Y2H) [PMID 16189514]; PLEKHF2 (Y2H) [PMID 16189514]; ZC2HC1C (Y2H) [PMID 16189514]; CHCHD3 (Y2H) [PMID 16189514]; RBM41 (Y2H) [PMID 16189514]; LMO3 (Y2H) [PMID 16189514]; KRT20 (Y2H) [PMID 16189514]; UTP6 (Y2H) [PMID 16189514]; SETD5 (Y2H) [PMID 16189514]; MOAP1 (Y2H) [PMID 16189514]; ZNF250 (Y2H) [PMID 16189514]; CWC25 (Y2H) [PMID 16189514]; SYT17 (Y2H) [PMID 16189514]; IKZF5 (Y2H) [PMID 16189514]; CDK18 (Y2H) [PMID 16189514]
Interacts with: FAM107A (Y2H) [PMID 16189514]; GCC1 (Y2H) [PMID 16189514]; CCDC33 (Y2H) [PMID 16189514]; DEPP1 (Y2H) [PMID 16189514]; DUSP13B (Y2H) [PMID 16189514]; AKAP17A (Y2H) [PMID 16189514]; TNNT1 (Y2H) [PMID 16189514]; TNNI1 (Y2H) [PMID 16189514]; ZNF426 (Y2H) [PMID 16189514]; CDKN1A (Y2H) [PMID 16189514]; C8orf48 (Y2H) [PMID 16189514]; FAM13C (Y2H) [PMID 16189514]; TUBGCP4 (Y2H) [PMID 16189514]; SMARCD1 (Y2H) [PMID 16189514]; NIF3L1 (Y2H) [PMID 16189514]; FXR2 (Y2H) [PMID 16189514]; PSMF1 (Y2H) [PMID 16189514]; TEAD4 (Y2H) [PMID 16189514]; DTNB (Y2H) [PMID 16189514]; ZFC3H1 (Y2H) [PMID 16189514]; VPS72 (Y2H) [PMID 16189514]; RBM7 (Y2H) [PMID 16189514]; CCDC185 (Y2H) [PMID 16189514]; EPS8 (Y2H) [PMID 16189514]; TTC14 (Y2H) [PMID 16189514]
Interacts with: KANSL1 (Y2H) [PMID 16189514]; SLU7 (Y2H) [PMID 16189514]; SIX1 (Y2H) [PMID 16189514]; LZTS2 (Y2H) [PMID 16189514]; BEX3 (Y2H) [PMID 16189514]; AGGF1 (Y2H) [PMID 16189514]; CFAP53 (Y2H) [PMID 16189514]; RNF8 (Y2H) [PMID 16189514]; PRC1 (Y2H) [PMID 16189514]; USP2 (Y2H) [PMID 16189514]; PLOD3 (Y2H) [PMID 16189514]; CCNK (Y2H) [PMID 16189514]; FAM50B (Y2H) [PMID 16189514]; PBXIP1 (Y2H) [PMID 16189514]; MOB4 (Y2H) [PMID 16189514]; ZNF337 (Y2H) [PMID 16189514]; TSPYL4 (Y2H) [PMID 16189514]; AKIRIN2 (Y2H) [PMID 16189514]